SL salvage pathway: PE synthesis from Sphingosine enabled by SPHK2, SGPL1, PCYT2, SELENOI (Human)
Organism: Homo sapiens
Type: Gene Ontology causal activity model
Gene products: ACSL1, ALDH3A2, PCYT2, SELENOI, SGPL1, SPHK2

Activities:
1. sphingosine kinase activity, enabled by SPHK2 [direct assay: PMID 10751414]
   sphingosine(1+) (located in endoplasmic reticulum membrane) + ATP(4-) => sphingosine 1-phosphate(1-) (located in endoplasmic reticulum membrane) + ADP(3-) [PMID 10751414]
   occurs in: endoplasmic reticulum membrane [PMID 16118219]
   part of: sphingosine metabolic process [PMID 16118219]
   General: Rhea:35847

2. sphinganine-1-phosphate aldolase activity, enabled by SGPL1 [direct assay: PMID 14570870]
   sphingosine 1-phosphate(1-) (located in endoplasmic reticulum membrane) => trans-hexadec-2-enal + O-phosphonatoethanaminium(1-) [PMID 14570870]
   occurs in: endoplasmic reticulum membrane [PMID 14570870]
   part of: sphingolipid catabolic process [PMID 28165339]

3. long-chain fatty aldehyde dehydrogenase (NAD+) activity, enabled by ALDH3A2 [direct assay: PMID 22633490]
   trans-hexadec-2-enal + NAD(1-) + water => NADH(2-) + (E)-hexadec-2-enoate (located in endoplasmic reticulum membrane) + hydron [PMID 22633490]
   occurs in: endoplasmic reticulum membrane [PMID 9133646]
   part of: aldehyde catabolic process [PMID 22633490]
   General: Rhea:36135

4. long-chain fatty acid-CoA ligase activity, enabled by ACSL1 [experimental: PMID 22633490]
   (E)-hexadec-2-enoate (located in endoplasmic reticulum membrane) + coenzyme A(4-) + ATP(4-) => (E)-hexadec-2-enoyl-CoA(4-) (located in endoplasmic reticulum membrane) + adenosine 5'-monophosphate(2-) + diphosphate(3-) [PMID 22633490]
   occurs in: endoplasmic reticulum membrane [PMID 24269233]
   part of: long-chain fatty-acyl-CoA biosynthetic process [PMID 24269233]

5. ethanolamine-phosphate cytidylyltransferase activity, enabled by PCYT2 [mutant phenotype: PMID 31637422]
   O-phosphonatoethanaminium(1-) + CTP(4-) => CDP-ethanolamine(1-) + diphosphate(3-) [PMID 31637422]
   occurs in: endoplasmic reticulum membrane [PMID 12221122]
   part of: phosphatidylethanolamine biosynthetic process [PMID 31637422]

6. ethanolaminephosphotransferase activity, enabled by SELENOI [direct assay: PMID 17132865]
   CDP-ethanolamine(1-) + 1,2-diacyl-sn-glycerol (located in endoplasmic reticulum membrane) => 1,2-diacyl-sn-glycero-3-phosphoethanolamine zwitterion (located in endoplasmic reticulum membrane) + cytidine 5'-monophosphate(2-) [PMID 17132865]
   occurs in: endoplasmic reticulum membrane [PMID 28052917]
   part of: phosphatidylethanolamine biosynthetic process [PMID 17132865]
   General: RHEA:32943